Saccharomyces cerevisiae S288C: enzymatic reactions outside pathways, EC 1.13

Source: YeastCyc

Reactions:
- 1,2-dihydroxy-5-(methylsulfanyl)pent-1-en-3-one + oxygen => H+ + 3-(methylsulfanyl)propanoate + formate + carbon monoxide (EC 1.13.11.53; R146-RXN)
   enzyme: acireductone dioxygenase (Ni2+-requiring), encoded by ADI1 (YMR009W)
- 3-aci-nitropropanoate + oxygen => 3-oxopropanoate + nitrite + [unspecified degradation products] (EC 1.13.12.16; RXN-16322)
   enzyme: putative nitronate monooxygenase, encoded by YJR149W
